Text mining of the figure suggests these Homo sapiens genes: FAR1, CGA, MTG1, CORT, SSTR2, STK24

Caption: The yeast pheromone responsive pathway and generation of the yeast heterologous expression system. The pheromone receptor, Ste2 or Ste3, activates the Gα protein Gpa1 by converting GDP-bound to GTP-bound and promoting the release of the Gβγ subunits (Ste4 and Ste18) from the heterotrimeric G protein complex. Ste4 in turn activates PAK kinase Ste20, and MAP kinase cascade including MAPKKK (Ste11), MAPKK (Ste7), and MAPK (Fus3). The activation of transcription factor Ste12 by Fus3 promotes mating. To generate a yeast heterologous system for Cpr2 using this signaling pathway, the pheromone receptor Ste3 is deleted to eliminate signal interference by endogenous receptor. The RGS protein Sst2 and the cyclin-dependent kinase inhibitor Far1 are deleted to optimize the signal readout. The promoter of the pheromone inducible gene FUS1 is fused with a reporter gene, such as lacZ or HIS3 to quantitatively measure the pheromone response signal. In the Cpr2 study, the lacZ gene was used.
Paper: Assessment of constitutive activity of a G protein-coupled receptor, Cpr2, in Cryptococcus neoformans by heterologous and homologous methods. Chaoyang Xue, et al. Methods Enzymol. ;484:397-412. PMC3690931, F1
Pathway figure: The yeast pheromone responsive pathway and generation of the yeast heterologous expression system
